FGF/FGFR signaling pathway and its involvement in brain tumors
Role of Fibroblast Growth Factors Receptors (FGFRs) in Brain Tumors, Focus on Astrocytoma and Glioblastoma. Alessio Ardizzone, et al. Cancers (Basel). 2020 Dec;12(12):3825. PMC7766440, Figure 2

FGF/FGFR signaling pathway and its involvement in brain tumors. FRS2, fibroblast growth factor receptor substrate 2; GRB, growth factor receptor bound protein 2; SOS, son of sevenless; RAS, monomeric G-protein; RAF, kinase; MEK, kinase; MKP1, MAP kinase phosphatase; PIP2, phosphatidylinositol (4,5)-bisphosphate; PLCγ, phospholipase C γ; IP3, inositol triphosphate; DAG, diacylglycerol; PKC, protein kinase C.
